Category: EphB;Ligand
Organism: Homo sapiens
Source: Surfaceome, subclasses

Members (3):
1. EFNB1, EFNB2, EFNB3